Organism: Listeriaceae
Source: RegPrecise 3
Regulator type: Transcription factor
Regulation mode: repressor
Genomes: Listeria monocytogenes EGD-e (6 genes); Listeria innocua Clip11262 (6 genes)
Most common sites: ATTTGGTAACGTTACCAAAA, TTTTGGTAACGTTACCAAAT, TTTTGGTAACGTTATCAAAA, TTTTGATAACGTTACCAAAA, ATTTGGTAACGTTATCAAAA, TTTTGATAACGTTACCAAAT

Regulated gene orthologs, most conserved first:
- lmo0032 (Putative sugar kinase, ROK family): 2 of 2 genomes (lmo0032, lin0031)
- lmo0033 (glycosyl hydrolase, family 9): 2 of 2 genomes (lmo0033, lin0032)
- lmo0034 (Putative sugar PTS system, IIC component): 2 of 2 genomes (lmo0034, lin0033)
- lmo0035 (putative sugar-6-phosphate aminotransferase): 2 of 2 genomes (lmo0035, lin0034)
- lmo0031 (Putative sugar utilization transcriptional regulator LacI family): 2 of 2 genomes (lmo0031, lin0030)
- lmo0030 (hydrolase, haloacid dehalogenase-like family): 2 of 2 genomes (lmo0030, lin0029)

Regulog: Lmo0031 - Listeriaceae
Biological process: Sugar utilization
Regulator family: LacI
